thiocyanate isomerase
EC 5.99.1.1
Class: Isomerases > Other isomerases > Sole sub-subclass for isomerases that do not belong in the other subclasses
Systematic name: benzyl-thiocyanate isomerase
Also called: isothiocyanate isomerase

## Reaction
  benzyl isothiocyanate = benzyl thiocyanate

## Reactions in KEGG
  Benzyl thiocyanate <=> Benzyl isothiocyanate (R04010)

## Substrates
  benzyl isothiocyanate

## Products
  benzyl thiocyanate

## History
  EC 5.99.1.1 created 1965

## References
  VIRTANEN AI. On enzymic and chemical reactions in crushed plants. Arch Biochem Biophys Suppl 1:200-8 (1962) PMID:13997458
